Curated chemical-gene interactions, Comparative Toxicogenomics Database
Organism: Lytechinus pictus

Effects on cell and tissue processes:
- the compound results in decreased embryonic cleavage, in Embryo, Nonmammalian (PMID 32058875)
- the compound results in decreased fertilization, in Spermatozoa (PMID 32058875)

Compound: beta-N-methylamino-L-alanine (MeSH C001824)
